Left side:
- 2,22,25-trideoxyecdysone: CHEBI:19290; formula C27H44O3, charge 0; SMILES CC(C)CCC[C@@H](C)[C@H]1CC[C@@]2(O)C3=CC(=O)[C@@H]4C[C@@H](O)CC[C@]4(C)[C@H]3CC[C@]12C
- O2 [dioxygen]: CHEBI:15379; formula O2, charge 0; SMILES O=O
- 2 x reduced [adrenodoxin]: GENERIC:9998; reactive part [2Fe-2S](1+) (CHEBI:33738)
- 2 x H(+) [hydron]: CHEBI:15378; formula H, charge 1; SMILES [H+]
Right side:
- 2,22-dideoxyecdysone: CHEBI:80530; formula C27H44O4, charge 0; SMILES C[C@H](CCCC(C)(C)O)[C@H]1CC[C@@]2(O)C3=CC(=O)[C@@H]4C[C@@H](O)CC[C@]4(C)[C@H]3CC[C@]12C
- H2O [water]: CHEBI:15377; formula H2O, charge 0; SMILES O
- 2 x oxidized [adrenodoxin]: GENERIC:9999; reactive part [2Fe-2S](2+) (CHEBI:33737)
Reaction SMILES (left to right): [H][C@@]12C[C@@H](O)CC[C@]1(C)[C@@]1([H])CC[C@@]3(C)[C@@](O)(CC[C@]3([H])[C@H](C)CCCC(C)C)/C1=C/C2=O.S1[Fe]S[Fe+]1.S1[Fe]S[Fe+]1.O=O.[H+].[H+]>>[H][C@@]12C[C@@H](O)CC[C@]1(C)[C@@]1([H])CC[C@@]3(C)[C@@](O)(CC[C@]3([H])[C@H](C)CCCC(C)(C)O)/C1=C/C2=O.S1[Fe+]S[Fe+]1.S1[Fe+]S[Fe+]1.[H]O[H]
Status: approved, chemically balanced.

Enzymes curated in Swiss-Prot (1 proteins, 1 organisms):
- Drosophila melanogaster (Fruit fly): phtm, Cytochrome P450 306a1 (Q9VWR5; experimental; PMID:15350618)

Literature: PMID:16503480, PMID:15350618

These participants make up RHEA:82347: 2,22,25-trideoxyecdysone + 2 reduced [adrenodoxin] + O2 + 2 H(+) = 2,22-dideoxyecdysone + 2 oxidized [adrenodoxin] + H2O
Gene Ontology function: GO:0035302 ecdysteroid 25-hydroxylase activity
Cross-references: MetaCyc RXN-14677; KEGG R08133
